Pathway figure: The structures of the antimalarial compounds FR900098 and fosmidomycin
Paper: Biosynthesis of the Potent Antimalarial Compound FR900098. Andrew C. Eliot, et al. Chem Biol. ;15(8):765-770. PMC2603629, F1

Caption: (A) The structures of the antimalarial compounds FR900098 and fosmidomycin. Both inhibit DXR, an essential enzyme in the isoprenoid biosynthetic pathway in malaria-causing parasites. (B) The initial reactions in the biosynthesis of 2-aminoethylphosphonic acid, fosfomycin, and bialaphos. In the first step, catalyzed by PEP mutase, phosphoenolpyruvate is rearranged to phosphonopyruvate, which is then decarboxylated to yield phosphonoacetaldehyde in a reaction catalyzed by phosphonopyruvate decarboxylase.
